# Nkx3.2-SMAD1-SMAD4-HDAC1 complex

Organism: Mus musculus
Source: CORUM
Cell line: COS cells
Purification: anti tag coimmunoprecipitation
Reference: PMID 14612411

Complex formation is enhanced in the presence of BMP signalling. HDAC activity is necessary for transcriptional repression of Nkx3.2.

Subunits (4):
- Hdac1 (histone deacetylase 1): Histone deacetylase 1
- Nkx3-2 (NK3 homeobox 2): Homeobox protein Nkx-3.2
- Smad1 (SMAD family member 1): Mothers against decapentaplegic homolog 1
- Smad4 (SMAD family member 4): Mothers against decapentaplegic homolog 4

Functions: DNA topological change; negative regulation of transcription, DNA-templated; protein deacetylation; transmembrane receptor protein serine/threonine kinase signaling pathway; chromosome organization; nucleus
